Text mining of the figure suggests these Homo sapiens genes: TRAF2, CD40, NFKB1, GC

Caption: B cells develop in the bone marrow and migrate to the periphery. After stimulation, mature B cells differentiate into germinal center B cells, memory B cells, and plasma cells. Some plasma cells re-enter the bone marrow where they find the microenvironment supporting their longterm survival. The figure shows stages of B-cell maturation and differentiation affected by the mutation or loss of different TNF receptors (in blue rectangles) their ligands (in red rectangles) or members of the NFκB pathway (in green rectangles).
Paper: Signaling by the TNFR superfamily in B-cell biology and disease. Robert C. Rickert, et al. Immunol Rev. ;244(1):115-133. PMC3202302, F1
Pathway figure: Signaling by the TNFR superfamily in B-cell biology and disease
